Drug group: alpha1 and beta-Adrenergic receptor antagonist
KEGG drug group DG03180

Class
- Cardiovascular agent
- DG01466  Adrenergic receptor antagonist
- DG03231  Antihypertensive

Members
- Labetalol
- D08106  Labetalol (INN)
- D00600  Labetalol hydrochloride (JP19/USP)  <JP/US>
- Carvedilol
- D00255  Carvedilol (JP19/USP/INN)  <JP/US>
- D03415  Carvedilol phosphate (USAN); Carvedilol phosphate hydrate (JAN)  <US>
- D01369  Bevantolol hydrochloride (JAN/USAN)  <JP>
- Amosulalol
- D07451  Amosulalol (INN)
- D01469  Amosulalol hydrochloride (JP19)  <JP>
- Arotinolol
- D07465  Arotinolol (INN)
- D01830  Arotinolol hydrochloride (JP19)  <JP>
- D01691  Nipradilol (JAN/INN)  <JP>
- D01444  Bunitrolol hydrochloride (JAN)
